Reaction class: S1a-S3a:*-S4a:C1b-C1b
KEGG reaction class RC03147 (atom-type changes at the reaction centre, the different atoms and the matched atoms)

Substrate-product pairs
Glutathione / S-Sulfinatoglutathione
L-Cysteine / S-Sulfo-L-cysteine

Reactions
S-Sulfo-L-cysteine + Glutaredoxin <=> L-Cysteine + Sulfite + Glutaredoxin disulfide (R10409)
S-Sulfinatoglutathione + H2O <=> Glutathione + Sulfite (R11947)

Pathways
Cysteine and methionine metabolism (rn00270)
Metabolic pathways (rn01100)
Biosynthesis of amino acids (rn01230)
